Reaction: H2O + 2-Aminobenzoyl-ELRSSKQ-N-(2,4-dinitrophenyl)ethylenediamine <-> SSKQ-N-(2,4-dinitrophenyl)ethylenediamine + 2-Aminobenzoyl-ELR (SABIO-RK)

Homo sapiens: Serine endopeptidases (EC 3.4.21), KLK6 (Q92876). Source: Substrate specificity of human kallikrein 6: salt and glycosaminoglycan activation effects (PMID 16321973).
  - 2-Aminobenzoyl-ELRSSKQ-N-(2,4-dinitrophenyl)ethylenediamine + H2O => 2-Aminobenzoyl-ELR + SSKQ-N-(2,4-dinitrophenyl)ethylenediamine; recombinant; pH 7.5, 37 °C; concentration(2-Aminobenzoyl-ELRSSKQ-N-(2,4-dinitrophenyl)ethylenediamine) 1e-07 to 1e-05 M, Km(2-Aminobenzoyl-ELRSSKQ-N-(2,4-dinitrophenyl)ethylenediamine) 4.5e-06 M, concentration(unknown compound) 7.5e-09 to 1.5e-08 M, kcat 13.1 s^-1, kcat/Km(2-Aminobenzoyl-ELRSSKQ-N-(2,4-dinitrophenyl)ethylenediamine) 2.911e+06 M^-1 s^-1
  - 2-Aminobenzoyl-ELRSSKQ-N-(2,4-dinitrophenyl)ethylenediamine + H2O => SSKQ-N-(2,4-dinitrophenyl)ethylenediamine + 2-Aminobenzoyl-ELR; recombinant; pH 9, 37 °C; concentration(2-Aminobenzoyl-ELRSSKQ-N-(2,4-dinitrophenyl)ethylenediamine) 1e-07 to 1e-05 M, Km(2-Aminobenzoyl-ELRSSKQ-N-(2,4-dinitrophenyl)ethylenediamine) 1.69e-05 M, kcat 0.6 s^-1, concentration(unknown compound) 7.5e-09 to 1.5e-08 M, kcat/Km(2-Aminobenzoyl-ELRSSKQ-N-(2,4-dinitrophenyl)ethylenediamine) 3.6e+04 M^-1 s^-1